NAMPT: pathway-derived functional interactions
Reactome functional interaction network. Organism: Homo sapiens.

NAMPT is acted on by [expression control] CCNT2, STAT3.